RA (made or released through Aldh1a1+Aldh1a7)
Organism: Mus musculus

Receptors in cell-cell communication lists:
Rara+Crabp2: listed by CellChatDB v2; RA signalling; non-protein signaling
Rara+Rxra+Crabp2: listed by CellChatDB v2; RA signalling; non-protein signaling
Rarb+Crabp2: listed by CellChatDB v2; RA signalling; non-protein signaling
Rarb+Rxrb+Crabp2: listed by CellChatDB v2; RA signalling; non-protein signaling
Rarg+Crabp2: listed by CellChatDB v2; RA signalling; non-protein signaling
Rarg+Rxrg+Crabp2: listed by CellChatDB v2; RA signalling; non-protein signaling
Rorb (Nuclear receptor ROR-beta): listed by CellChatDB v2; RA signalling; non-protein signaling
Rxra+Crabp2: listed by CellChatDB v2; RA signalling; non-protein signaling
Rxrb+Crabp2: listed by CellChatDB v2; RA signalling; non-protein signaling
Rxrg+Crabp2: listed by CellChatDB v2; RA signalling; non-protein signaling